MNXR188886: Sucrose transport in via proton symport

Reaction: PMF (MNXM01) [side 1] + sucrose (MNXM1104180) [side 1] = PMF (MNXM01) [side 2] + sucrose (MNXM1104180) [side 2]
Mass and charge balanced. Transport between compartments.

The same reaction in each source database:
- BiGG SUCRt2 (Sucrose transport in via proton symport): H+ [cytosol] + Sucrose C12H22O11 [cytosol] = H+ [extracellular] + Sucrose C12H22O11 [extracellular]
- MetaCyc TRANS-RXN-244: sucrose [outside] + H+ [outside] => sucrose [inside] + H+ [inside]
- Rhea 72187: sucrose(out) + H(+)(out) = sucrose(in) + H(+)(in)
- ModelSEED rxn09658 (TRANS-RXNAVI-26524.ce.brachyexp.SUCROSE_SUCROSE; Transport of sucrose; sucrose transport in via proton symport): H+ [outside] + Sucrose [outside] = H+ [inside] + Sucrose [inside]
- VMH SUCRt2: h [extracellular] + Sucrose [extracellular] => h [cytosol] + Sucrose [cytosol]
- VMH SUCRt2pp: h [periplasm] + Sucrose [periplasm] => h [cytosol] + Sucrose [cytosol]
